MNXR116056: METHTRANSBARK-RXN.c

Reaction: 5,6,7,8-tetrahydrosarcinapterin + methanol = 5-methyltetrahydrosarcinapterin + H2O
Mass and charge balanced.
Compounds:
- 5,6,7,8-tetrahydrosarcinapterin (MNXM1462; chebi:59924), C35H48N7O19P, charge -4, SMILES C[C@@H]1NC2=C(N[C@H]1[C@@H](C)NC1=CC=C(C[C@H](O)[C@H](O)[C@H](O)CO[C@H]3O[C@H](COP(=O)([O-])O[C@@H](CCC(=O)[O-])C(=O)N[C@@H](CCC(=O)[O-])C(=O)[O-])[C@@H](O)[C@H]3O)C=C1)C(=O)NC(N)=N2
- methanol (MNXM729799; chebi:17790), CH4O, charge 0, SMILES [H]OC([H])([H])[H]
- 5-methyltetrahydrosarcinapterin (MNXM38238; chebi:64267), C36H50N7O19P, charge -4, SMILES C[C@@H]1NC2=C(C(=O)NC(N)=N2)N(C)[C@H]1[C@@H](C)NC1=CC=C(C[C@H](O)[C@H](O)[C@H](O)CO[C@H]2O[C@H](COP(=O)([O-])O[C@@H](CCC(=O)[O-])C(=O)N[C@@H](CCC(=O)[O-])C(=O)[O-])[C@@H](O)[C@H]2O)C=C1
- H2O (WATER; mnx:WATER), H2O, charge 0, SMILES [H]O[H]

The same reaction in each source database:
- MetaCyc METHTRANSBARK-RXN: methanol + tetrahydrosarcinapterin = 5-methyl-tetrahydrosarcinapterin + H2O
- ModelSEED rxn20196 (METHTRANSBARK-RXN.c): Methanol + tetrahydrosarcinapterin = H2O + 5-Methyl-H4SPT
